Category: Distal tubules
Organism: Homo sapiens
Source: UniProt tissue, tissue

Members (7):
AKR7A2, KCNK5, MUC20, NR3C2, PKD2, SEC61A1, ST6GALNAC3